Ortholog: corrinoid adenosyltransferase
KEGG ortholog K27270
Symbol: pduO
EC: 2.5.1.-
